MNXR206834: reaction in the MetaNetX namespace

Reaction: Alditol 6-phosphate [side 1] + pyruvate [side 1] = 2 H(+) [side 1] + D-sorbitol [side 2] + phosphoenolpyruvate [side 1]
Mass and charge balanced. Transport between compartments.

The same reaction in each source database:
- VMH SBTpts: Phosphoenolpyruvate [cytosol] + D-glucitol [extracellular] => Pyruvate [cytosol] + D-Sorbitol 6-phosphate [cytosol]
- VMH SBTptspp: Phosphoenolpyruvate [cytosol] + D-glucitol [periplasm] => Pyruvate [cytosol] + D-Sorbitol 6-phosphate [cytosol]
